Pathway figure: Hypoxia Promotes Uveal Melanoma Invasion through Enhanced Notch and MAPK Activation
Paper: Hypoxia Promotes Uveal Melanoma Invasion through Enhanced Notch and MAPK Activation. Laura Asnaghi, et al. PLoS One. 2014;9(8):e105372. PMC4148307, F8
Text mining of the figure suggests these Homo sapiens genes: GNAQ, GNA11, MTOR

Caption: The working model shows that under normal oxygen tension GNAQ/GNA11 mutations, present in the Gα subunit of heterotrimeric G proteins (GPCR: G protein-coupled receptors) in the majority of primary uveal melanomas, are responsible for the activation of MAPK pathway under normoxic conditions. MAPK pathway in turn activates mTOR signaling, known to regulate HIF-1α protein translation and tumor growth. In hypoxic conditions, HIF-1α protein levels are further induced by the inhibition of its oxygen-dependent degradation. Such induction leads to Notch1 intracellular domain (NICD1) stabilization and Notch activation. The induction of P-Erk and P-Akt, mediated by a non-canonical Notch signaling, contributes in promoting invasion and metastasis.
